15(S)-HpEPE (cpd48104) in ModelSEED biochemistry

formula C20H29O4, charge -1, mass 333.447; SMILES CC/C=C\C[C@@H](/C=C/C=C\C/C=C\C/C=C\CCCC(=O)[O-])OO; InChIKey FPMFSFWYWZLDKP-DBVSHIMFSA-M

MetaCyc CPD-26008

Formed in:
- O2 + Eicosapentaenoic acid => 15(S)-HpEPE (rxn58225)
- H2O + (15S)-hydroxy-(5Z,8Z,11Z,13E,17Z)-eicosapentaenoate => 2 GSH + 15(S)-HpEPE (rxn59635)